Organism: Clitoria ternatea (Butterfly pea)

Member: Chalcone--flavanone isomerase, gene CHI, UniProt A4F1Q8, EC 5.5.1.6
  a chalcone = a flavanone.

Pathway: flavonoid biosynthesis (secondary metabolite biosynthesis) in Clitoria ternatea (Butterfly pea).
